MNXR158554: Carnitine O-Palmitoyltransferase

Reaction: (R)-carnitine (MNXM1105737) + (13Z)-octadecenoyl-CoA(4-) (MNXM744513) = CoA (MNXM727276) + Octadecenoyl carnitine (MNXM8956)
Mass and charge balanced.

The same reaction in each source database:
- BiGG HMR_2657 (Carnitine O-Palmitoyltransferase): Coenzyme A + Octadecenoyl carnitine = L-Carnitine + 13Z-Octadecenoyl Coenzyme A
- BiGG HMR_2659 (Carnitine O-Acetyltransferase): Coenzyme A + Octadecenoyl carnitine = L-Carnitine + 13Z-Octadecenoyl Coenzyme A
